Buthionine Sulfoximine
Oryctolagus cuniculus, Comparative Toxicogenomics Database, MeSH D019328

Effects on cell and tissue processes:
- Buthionine Sulfoximine inhibits the reaction [Acetylcysteine inhibits the reaction [Nitroprusside results in increased apoptotic process]], in Chondrocytes (PMID 19725096)
- Buthionine Sulfoximine inhibits the reaction [Acetylcysteine inhibits the reaction [Nitroprusside results in increased response to oxidative stress]], in Chondrocytes (PMID 19725096)
- Buthionine Sulfoximine promotes the reaction [Tetrachlorodibenzodioxin results in increased response to oxidative stress], in Chondrocytes, Cells, Cultured (PMID 20153503)
